MetaCyc pathway: heparin degradation

6 reactions in ModelSEED biochemistry, ordered through shared intermediates.

1. rxn18954 | heparin eliminase | HEPARIN <=> Oligosaccharide-With-4-deoxy-D-gluc | EC 4.2.2.7
2. rxn41732 | unnamed reaction | HEPARIN <=> 4-deoxy-2-O-sulfo-beta-L-erythro-hex-4-enopyranuronosyl-(1,4)-D-N-sulfoglucosamine 6-O-sulfate | EC 4.2.2.7
3. rxn47218 | unnamed reaction | H2O + 4-deoxy-2-O-sulfo-beta-L-erythro-hex-4-enopyranuronosyl-(1,4)-D-N-sulfoglucosamine 6-O-sulfate => Sulfate + H+ + 4-deoxy-beta-L-erythro-hex-4-enopyranuronosyl-(1,4)-D-N-sulfoglucosamine 6-O-sulfate
4. rxn44869 | unnamed reaction | H2O + 4-deoxy-beta-L-erythro-hex-4-enopyranuronosyl-(1,4)-D-N-sulfoglucosamine 6-O-sulfate <=> 5-Dehydro-4-deoxy-D-glucuronate + N6-O-disulfo-D-glucosamine | EC 3.2.1.56; dG'0 -2.3 +/- 0.5 kcal/mol (eQuilibrator)
5. rxn19571 | disulfoglucosamine-6-sulfatase | H2O + N6-O-disulfo-D-glucosamine => Sulfate + H+ + N-sulfo-D-glucosamine | EC 3.1.6.11
6. rxn20237 | 2-desoxy-D-glucoside-2-sulphamate sulphohydrolase (sulphamate sulphohydrolase) | H2O + N-sulfo-D-glucosamine => Sulfate + GLUM | EC 3.10.1.1

Classes: Glycosaminoglycan Degradation; Polysaccharide Degradation; Polymeric Compound Degradation; Carbohydrate Degradation; Degradation/Utilization/Assimilation